LPS lipid A biosynthesis in Dechloromonas aromatica (strain RCB)

Class: Bacterial outer membrane biogenesis

Member: Bifunctional protein GlmU, gene glmU (Daro_0220), UniProt Q47JK2, EC 2.7.7.23, 2.3.1.157
  alpha-D-glucosamine 1-phosphate + acetyl-CoA = N-acetyl-alpha-D-glucosamine 1-phosphate + CoA + H(+) [RHEA:13725]
  N-acetyl-alpha-D-glucosamine 1-phosphate + UTP + H(+) = UDP-N-acetyl-alpha-D-glucosamine + diphosphate [RHEA:13509]
  Cofactors: Mg(2+)
  Location: Cytoplasm
  Function: Catalyzes the last two sequential reactions in the de novo biosynthetic pathway for UDP-N-acetylglucosamine (UDP-GlcNAc). The C-terminal domain catalyzes the transfer of acetyl group from acetyl coenzyme A to glucosamine-1-phosphate (GlcN-1-P) to produce N-acetylglucosamine-1-phosphate (GlcNAc-1-P), which is converted into UDP-GlcNAc by the transfer of uridine 5-monophosphate (from uridine 5-triphosphate), a reaction catalyzed by the N-terminal domain.
  Evidence for the pathway: by sequence model
Member: Lipid-A-disaccharide synthase, gene lpxB (Daro_1755), UniProt Q47F79, EC 2.4.1.182
  a lipid X + a UDP-2-N,3-O-bis[(3R)-3-hydroxyacyl]-alpha-D-glucosamine = a lipid A disaccharide + UDP + H(+) [RHEA:67828]
  Evidence for the pathway: by sequence model
Member: UDP-3-O-acylglucosamine N-acyltransferase, gene lpxD (Daro_1752), UniProt Q47F82, EC 2.3.1.191
  a UDP-3-O-[(3R)-3-hydroxyacyl]-alpha-D-glucosamine + a (3R)-hydroxyacyl-[ACP] = a UDP-2-N,3-O-bis[(3R)-3-hydroxyacyl]-alpha-D-glucosamine + holo-[ACP] + H(+) [RHEA:53836]
  Function: Catalyzes the N-acylation of UDP-3-O-acylglucosamine using 3-hydroxyacyl-ACP as the acyl donor. Is involved in the biosynthesis of lipid A, a phosphorylated glycolipid that anchors the lipopolysaccharide to the outer membrane of the cell.
  Evidence for the pathway: by sequence model
